SynGO synapse annotation of Lin7a
GO-CAM causal activity model. Organism: Rattus norvegicus.
Rationale: Using a biochemical fractionation to prepare detergent-resistant postsynaptic density fractions, Fig. 6 shows that the 30 kDa band of Veli1 is present in this fraction. Velis 2, 3 both run at 25 kDa and this band is detected in the PSD fraction, but these two proteins cannot be distinguished from each other by immunoblotting.. Experimental description: "Subcellular fractions of rat cerebral cortex were prepared by differential centrifugation as described previously"
Gene products: Lin7a

Annotated activities:
1. activity of Lin7a [PMID 10341223]
   occurs in: synapse (part of cerebral cortex) [PMID 10341223]